Regulon: Cobalamin regulon
Species: Clostridium scindens ATCC 35704
Database: RegPrecise 3
Biological process: Cobalamin biosynthesis
Effector: Adenosylcobalamin
Regulator family: RF00174
Regulog: Cobalamin - Clostridiaceae
Regulator type: RNA regulatory element
Size: 12 genes in 2 operons
Method: comparative genomics reconstruction; positions are relative to the first gene's start codon

Regulated operons:
- cbiM-cbiN-cbiQ-cbiO. Element: ACTTATTGTGGTCAT... at -376 (score 65.3). Genes: cbiM (CLOSCI_03609): Substrate-specific component CbiM of cobalt ECF transporter; cbiN (CLOSCI_03610): Additional substrate-specific component CbiN of cobalt ECF transporter; cbiQ (CLOSCI_03611): Transmembrane component CbiQ of energizing module of cobalt ECF transporter; cbiO (CLOSCI_03612): ATPase component CbiO of energizing module of cobalt ECF transporter.
- cobW-mtbC-hemE-CBO1493-mtbC-mtbA-CBO1491-hemE. Element: TAATAACAGTAACGT... at -248 (score 109.7). Genes: cobW (CLOSCI_02169): Putative metal chaperone, involved in Zn homeostasis, GTPase of COG0523 family; mtbC (CLOSCI_02168): Dimethylamine corrinoid protein 2; hemE (CLOSCI_02167): hypothetical protein; CBO1493 (CLOSCI_02166): Methylcobalamin:coenzyme M methyltransferase, methylamine-specific; mtbC (CLOSCI_02165): Dimethylamine corrinoid protein 2; mtbA (CLOSCI_02164): Methylcobalamin:coenzyme M methyltransferase, methylamine-specific; CBO1491 (CLOSCI_02163): probable electron transfer protein; hemE (CLOSCI_02162): hypothetical protein.
